Subunit: PMS2
Organism: Homo sapiens

Complexes listed under this subunit:
1. PMS2 x2 [PDB; PDB:7rck, PDB:7rci, PDB:6mfq, PDB:7rcb, PDB:1ea6, PDB:1h7u, PDB:1h7s]